Dietary Sucrose (part 7 of 10)
Mus musculus, Comparative Toxicogenomics Database, MeSH D019422

- [Dietary Fats co-treated with Dietary Sucrose] results in decreased expression of NUCB1 protein (PMID 39910959)
- [lard co-treated with Cholesterol, Dietary co-treated with Dietary Sucrose co-treated with Fructose co-treated with Glucose] results in decreased expression of NUDT8 mRNA (PMID 37567420)
- [lard co-treated with Cholesterol, Dietary co-treated with Dietary Sucrose co-treated with Fructose co-treated with Glucose co-treated with Glyphosate] results in increased expression of NUF2 mRNA (PMID 37567420)
- [Dietary Fats co-treated with Dietary Sucrose] results in decreased expression of NUMA1 protein (PMID 39910959)
- [lard co-treated with Cholesterol, Dietary co-treated with Dietary Sucrose co-treated with Fructose co-treated with Glucose] results in increased expression of NXNL1 mRNA (PMID 37567420)
- [lard co-treated with Cholesterol, Dietary co-treated with Dietary Sucrose co-treated with Fructose co-treated with Glucose] results in decreased expression of NXPE3 mRNA (PMID 37567420)
- [lard co-treated with Cholesterol, Dietary co-treated with Dietary Sucrose co-treated with Fructose co-treated with Glucose co-treated with 2,4-Dichlorophenoxyacetic Acid] results in decreased expression of NXPH4 mRNA (PMID 37567420)
- [lard co-treated with Cholesterol, Dietary co-treated with Dietary Sucrose co-treated with Fructose co-treated with Glucose co-treated with Glyphosate] results in increased expression of OAS1A mRNA (PMID 37567420)
- [lard co-treated with Cholesterol, Dietary co-treated with Dietary Sucrose co-treated with Fructose co-treated with Glucose] results in increased expression of OAS1G mRNA (PMID 37567420)
- [lard co-treated with Cholesterol, Dietary co-treated with Dietary Sucrose co-treated with Fructose co-treated with Glucose] results in increased expression of OAS2 mRNA (PMID 37567420)
- [lard co-treated with Cholesterol, Dietary co-treated with Dietary Sucrose co-treated with Fructose co-treated with Glucose co-treated with Glyphosate] results in increased expression of OASL1 mRNA (PMID 37567420)
- [lard co-treated with Cholesterol, Dietary co-treated with Dietary Sucrose co-treated with Fructose co-treated with Glucose co-treated with Glyphosate] results in decreased expression of OBSCN mRNA (PMID 37567420)
- [lard co-treated with Cholesterol, Dietary co-treated with Dietary Sucrose co-treated with Fructose co-treated with Glucose] results in increased expression of OBSCN mRNA (PMID 37567420)
- [Dietary Fats co-treated with Dietary Sucrose] results in increased expression of OGDH protein (PMID 39910959)
- [lard co-treated with Cholesterol, Dietary co-treated with Dietary Sucrose co-treated with Fructose co-treated with Glucose] results in decreased expression of OLFML1 mRNA (PMID 37567420)
- [lard co-treated with Cholesterol, Dietary co-treated with Dietary Sucrose co-treated with Fructose co-treated with Glucose co-treated with 2,4-Dichlorophenoxyacetic Acid] results in decreased expression of OR2Y1F mRNA (PMID 37567420)
- [Dietary Fats co-treated with Dietary Sucrose] results in increased expression of OSBPL5 mRNA (PMID 28433925)
- [lard co-treated with Cholesterol, Dietary co-treated with Dietary Sucrose co-treated with Fructose co-treated with Glucose] results in increased expression of OTOP1 mRNA (PMID 37567420)
- [lard co-treated with Cholesterol, Dietary co-treated with Dietary Sucrose co-treated with Fructose co-treated with Glucose] results in increased expression of OVOL3 mRNA (PMID 37567420)
- [Dietary Fats co-treated with Dietary Sucrose] results in increased expression of OXCT1 protein (PMID 39910959)
- [lard co-treated with Cholesterol, Dietary co-treated with Dietary Sucrose co-treated with Fructose co-treated with Glucose] results in decreased expression of P2RX2 mRNA (PMID 37567420)
- [lard co-treated with Cholesterol, Dietary co-treated with Dietary Sucrose co-treated with Fructose co-treated with Glucose] results in increased expression of P2RY10 mRNA (PMID 37567420)
- [Dietary Fats co-treated with Dietary Sucrose] results in decreased expression of P4HB protein (PMID 39910959)
- [lard co-treated with Cholesterol, Dietary co-treated with Dietary Sucrose co-treated with Fructose co-treated with Glucose] results in decreased expression of PABPC1L mRNA (PMID 37567420)
- [Dietary Fats co-treated with Dietary Sucrose co-treated with 9,10-Dimethyl-1,2-benzanthracene] results in increased expression of PADI6 protein (PMID 39910959)
- [Dietary Fats co-treated with Dietary Sucrose] results in decreased expression of PAKAP protein (PMID 39910959)
- [lard co-treated with Cholesterol, Dietary co-treated with Dietary Sucrose co-treated with Fructose co-treated with Glucose] results in increased expression of PAPPA2 mRNA (PMID 37567420)
- [Dietary Fats co-treated with Dietary Sucrose] results in increased expression of PARP1 protein (PMID 31273855)
- N-(oxo-5,6-dihydrophenanthridin-2-yl)-N,N-dimethylacetamide hydrochloride inhibits the reaction [[Dietary Fats co-treated with Dietary Sucrose] results in increased expression of PARP1 protein] (PMID 31273855)
- puerarin inhibits the reaction [[Dietary Fats co-treated with Dietary Sucrose] results in increased expression of PARP1 protein] (PMID 31273855)
- [lard co-treated with Cholesterol, Dietary co-treated with Dietary Sucrose co-treated with Fructose co-treated with Glucose co-treated with Glyphosate] results in increased expression of PARP14 mRNA (PMID 37567420)
- [lard co-treated with Cholesterol, Dietary co-treated with Dietary Sucrose co-treated with Fructose co-treated with Glucose] results in increased expression of PAX5 mRNA (PMID 37567420)
- [lard co-treated with Cholesterol, Dietary co-treated with Dietary Sucrose co-treated with Fructose co-treated with Glucose co-treated with Glyphosate] results in decreased expression of PAX6 mRNA (PMID 37567420)
- [lard co-treated with Cholesterol, Dietary co-treated with Dietary Sucrose co-treated with Fructose co-treated with Glucose co-treated with Glyphosate] results in increased expression of PBK mRNA (PMID 37567420)
- [lard co-treated with Cholesterol, Dietary co-treated with Dietary Sucrose co-treated with Fructose co-treated with Glucose] results in increased expression of PBX4 mRNA (PMID 37567420)
- [lard co-treated with Cholesterol, Dietary co-treated with Dietary Sucrose co-treated with Fructose co-treated with Glucose co-treated with 2,4-Dichlorophenoxyacetic Acid] results in increased expression of PCDH10 mRNA (PMID 37567420)
- [lard co-treated with Cholesterol, Dietary co-treated with Dietary Sucrose co-treated with Fructose co-treated with Glucose co-treated with 2,4-Dichlorophenoxyacetic Acid] results in decreased expression of PCDHGA8 mRNA (PMID 37567420)
- [Dietary Fats co-treated with Dietary Sucrose] results in decreased expression of PCK1 mRNA (PMID 21462320)
- Quercetin inhibits the reaction [[Dietary Fats co-treated with Dietary Sucrose] results in decreased expression of PCK1 mRNA] (PMID 21462320)
- [lard co-treated with Cholesterol, Dietary co-treated with Dietary Sucrose co-treated with Fructose co-treated with Glucose co-treated with 2,4-Dichlorophenoxyacetic Acid] results in decreased expression of PCSK2 mRNA (PMID 37567420)
- [lard co-treated with Cholesterol, Dietary co-treated with Dietary Sucrose co-treated with Fructose co-treated with Glucose co-treated with Herbicides] results in increased expression of PCSK9 mRNA (PMID 37567420)
- [Dietary Fats co-treated with Dietary Sucrose] results in increased expression of PCX protein (PMID 39910959)
- [Dietary Fats co-treated with Dietary Sucrose] results in decreased expression of PDAP1 protein (PMID 39910959)
- [lard co-treated with Cholesterol, Dietary co-treated with Dietary Sucrose co-treated with Fructose co-treated with Glucose] results in decreased expression of PDE11A mRNA (PMID 37567420)
- [Dietary Fats co-treated with Dietary Sucrose] results in increased expression of PDIA4 protein (PMID 39910959)
- [Dietary Fats co-treated with Dietary Sucrose] results in decreased expression of PDK4 mRNA (PMID 28433925)
- [lard co-treated with Cholesterol, Dietary co-treated with Dietary Sucrose co-treated with Fructose co-treated with Glucose] results in decreased expression of PDK4 mRNA (PMID 37567420)
- [lard co-treated with Cholesterol, Dietary co-treated with Dietary Sucrose co-treated with Fructose co-treated with Glucose] results in increased expression of PEG10 mRNA (PMID 37567420)
- [lard co-treated with Cholesterol, Dietary co-treated with Dietary Sucrose co-treated with Fructose co-treated with Glucose co-treated with 2,4-Dichlorophenoxyacetic Acid] results in increased expression of PENK mRNA (PMID 37567420)
- [lard co-treated with Cholesterol, Dietary co-treated with Dietary Sucrose co-treated with Fructose co-treated with Glucose] results in decreased expression of PENK mRNA (PMID 37567420)
- [Dietary Fats co-treated with Dietary Sucrose] results in increased expression of PER2 mRNA (PMID 28433925)
- [Dietary Fats co-treated with Dietary Sucrose] results in increased expression of PER3 mRNA (PMID 28433925)
- [lard co-treated with Cholesterol, Dietary co-treated with Dietary Sucrose co-treated with Fructose co-treated with Glucose co-treated with 2,4-Dichlorophenoxyacetic Acid] results in decreased expression of PER3 mRNA (PMID 37567420)
- [Dietary Fats co-treated with Dietary Sucrose] results in decreased expression of PEX19 protein (PMID 39910959)
- [Dietary Fats co-treated with Dietary Sucrose] results in increased expression of PFDN4 protein (PMID 39910959)
- [Dietary Fats co-treated with Dietary Sucrose co-treated with 9,10-Dimethyl-1,2-benzanthracene] results in increased expression of PFN1 protein (PMID 39910959)
- [Dietary Fats co-treated with Dietary Sucrose] results in increased expression of PGD protein (PMID 39910959)
- [Dietary Fats co-treated with Dietary Sucrose] results in increased expression of PGK1 protein (PMID 39910959)
- [lard co-treated with Cholesterol, Dietary co-treated with Dietary Sucrose co-treated with Fructose co-treated with Glucose co-treated with Herbicides] results in increased expression of PHF11 mRNA (PMID 37567420)
- [lard co-treated with Cholesterol, Dietary co-treated with Dietary Sucrose co-treated with Fructose co-treated with Glucose co-treated with Glyphosate] results in increased expression of PHF11A mRNA (PMID 37567420)
- [lard co-treated with Cholesterol, Dietary co-treated with Dietary Sucrose co-treated with Fructose co-treated with Glucose co-treated with Glyphosate] results in increased expression of PHF11B mRNA (PMID 37567420)
- [lard co-treated with Cholesterol, Dietary co-treated with Dietary Sucrose co-treated with Fructose co-treated with Glucose] results in decreased expression of PHF19 mRNA (PMID 37567420)
- [lard co-treated with Cholesterol, Dietary co-treated with Dietary Sucrose co-treated with Fructose co-treated with Glucose co-treated with 2,4-Dichlorophenoxyacetic Acid] results in increased expression of PHGDH mRNA (PMID 37567420)
- [lard co-treated with Cholesterol, Dietary co-treated with Dietary Sucrose co-treated with Fructose co-treated with Glucose] results in decreased expression of PHXR4 mRNA (PMID 37567420)
- [lard co-treated with Cholesterol, Dietary co-treated with Dietary Sucrose co-treated with Fructose co-treated with Glucose] results in increased expression of PI16 mRNA (PMID 37567420)
- [lard co-treated with Cholesterol, Dietary co-treated with Dietary Sucrose co-treated with Fructose co-treated with Glucose] results in increased expression of PIANP mRNA (PMID 37567420)
- [Dietary Fats co-treated with Dietary Sucrose] results in increased expression of PIK3R1 mRNA (PMID 28433925)
- [lard co-treated with Cholesterol, Dietary co-treated with Dietary Sucrose co-treated with Fructose co-treated with Glucose co-treated with 2,4-Dichlorophenoxyacetic Acid] results in increased expression of PILRB2 mRNA (PMID 37567420)
- [lard co-treated with Cholesterol, Dietary co-treated with Dietary Sucrose co-treated with Fructose co-treated with Glucose co-treated with Glyphosate] results in increased expression of PIMREG mRNA (PMID 37567420)
- [lard co-treated with Cholesterol, Dietary co-treated with Dietary Sucrose co-treated with Fructose co-treated with Glucose co-treated with Herbicides] results in increased expression of PIN4-PS mRNA (PMID 37567420)
- [lard co-treated with Cholesterol, Dietary co-treated with Dietary Sucrose co-treated with Fructose co-treated with Glucose] results in decreased expression of PJVK mRNA (PMID 37567420)
- [Dietary Fats co-treated with Dietary Sucrose] results in increased expression of PKM protein (PMID 39910959)
- [lard co-treated with Cholesterol, Dietary co-treated with Dietary Sucrose co-treated with Fructose co-treated with Glucose] results in increased expression of PLA2G12B mRNA (PMID 37567420)
- [lard co-treated with Cholesterol, Dietary co-treated with Dietary Sucrose co-treated with Fructose co-treated with Glucose co-treated with Herbicides] results in increased expression of PLATR7 mRNA (PMID 37567420)
- [Dietary Fats co-treated with Dietary Sucrose] results in decreased expression of PLEC protein (PMID 39910959)
- [lard co-treated with Cholesterol, Dietary co-treated with Dietary Sucrose co-treated with Fructose co-treated with Glucose] results in decreased expression of PLG mRNA (PMID 37567420)
- [lard co-treated with Cholesterol, Dietary co-treated with Dietary Sucrose co-treated with Fructose co-treated with Glucose] results in increased expression of PLIN1 mRNA (PMID 37567420)
- [Dietary Fats co-treated with Dietary Sucrose] results in decreased expression of PLIN3 protein (PMID 39910959)
- [Dietary Fats co-treated with Dietary Sucrose] results in increased expression of PLIN4 mRNA (PMID 28433925)
- [Dietary Fats co-treated with Dietary Sucrose] results in decreased expression of PLTP mRNA (PMID 28433925)
- [lard co-treated with Cholesterol, Dietary co-treated with Dietary Sucrose co-treated with Fructose co-treated with Glucose co-treated with 2,4-Dichlorophenoxyacetic Acid] results in increased expression of PLXDC1 mRNA (PMID 37567420)
- [lard co-treated with Cholesterol, Dietary co-treated with Dietary Sucrose co-treated with Fructose co-treated with Glucose co-treated with Glyphosate] results in increased expression of PLXNA4OS1 mRNA (PMID 37567420)
- [Dietary Fats co-treated with Dietary Sucrose] results in decreased expression of PML mRNA (PMID 28433925)
- [Dietary Fats co-treated with Dietary Sucrose] results in decreased expression of PMVK mRNA (PMID 28433925)
- [Dietary Fats co-treated with Dietary Sucrose] results in decreased expression of PNPLA2 mRNA (PMID 28433925)
- [Dietary Sucrose co-treated with Dietary Fats co-treated with bisphenol A co-treated with Diethylhexyl Phthalate co-treated with Tetrachlorodibenzodioxin co-treated with 2,4,5,2',4',5'-hexachlorobiphenyl] results in decreased expression of PNPLA2 mRNA (PMID 30722647)
- [Dietary Sucrose co-treated with Dietary Fats] results in decreased expression of PNPLA2 mRNA (PMID 30722647)
- [lard co-treated with Cholesterol, Dietary co-treated with Dietary Sucrose co-treated with Fructose co-treated with Glucose co-treated with 2,4-Dichlorophenoxyacetic Acid] results in decreased expression of PNPLA3 mRNA (PMID 37567420)
- [lard co-treated with Cholesterol, Dietary co-treated with Dietary Sucrose co-treated with Fructose co-treated with Glucose co-treated with Glyphosate] results in increased expression of POPDC3 mRNA (PMID 37567420)
- [Dietary Fats co-treated with Dietary Sucrose] results in increased expression of POR mRNA (PMID 28433925)
- [lard co-treated with Cholesterol, Dietary co-treated with Dietary Sucrose co-treated with Fructose co-treated with Glucose] results in decreased expression of POU4F1 mRNA (PMID 37567420)
- [Dietary Fats co-treated with Dietary Sucrose] results in decreased expression of PPARA mRNA (PMID 21462320, 31273855)
- [Dietary Fats co-treated with Dietary Sucrose] results in decreased expression of PPARA protein (PMID 31273855)
- [Dietary Fats co-treated with Dietary Sucrose] results in increased expression of PPARA mRNA (PMID 28433925, 30722647)
- N-(oxo-5,6-dihydrophenanthridin-2-yl)-N,N-dimethylacetamide hydrochloride inhibits the reaction [[Dietary Fats co-treated with Dietary Sucrose] results in decreased expression of PPARA mRNA] (PMID 31273855)
- N-(oxo-5,6-dihydrophenanthridin-2-yl)-N,N-dimethylacetamide hydrochloride inhibits the reaction [[Dietary Fats co-treated with Dietary Sucrose] results in decreased expression of PPARA protein] (PMID 31273855)
- puerarin inhibits the reaction [[Dietary Fats co-treated with Dietary Sucrose] results in decreased expression of PPARA mRNA] (PMID 31273855)
- puerarin inhibits the reaction [[Dietary Fats co-treated with Dietary Sucrose] results in decreased expression of PPARA protein] (PMID 31273855)
- Quercetin inhibits the reaction [[Dietary Fats co-treated with Dietary Sucrose] results in decreased expression of PPARA mRNA] (PMID 21462320)
- [bisphenol A co-treated with Diethylhexyl Phthalate co-treated with Tetrachlorodibenzodioxin co-treated with 2,4,5,2',4',5'-hexachlorobiphenyl] promotes the reaction [[Dietary Sucrose co-treated with Dietary Fats] results in decreased expression of PPARG mRNA] (PMID 30722647)
- [Dietary Fats co-treated with Cholesterol, Dietary co-treated with Dietary Sucrose co-treated with Fructose co-treated with Ethanol] results in increased expression of PPARG mRNA (PMID 37271273)
- [Dietary Fats co-treated with Cholesterol, Dietary co-treated with Dietary Sucrose co-treated with Fructose co-treated with Ethanol] results in increased expression of PPARG protein (PMID 37271273)
- [Dietary Fats co-treated with Cholesterol, Dietary co-treated with Dietary Sucrose co-treated with Fructose] results in increased expression of PPARG mRNA (PMID 37271273)
- [Dietary Fats co-treated with Dietary Sucrose] results in increased expression of PPARG mRNA (PMID 21462320, 28433925)
- [Dietary Sucrose co-treated with Dietary Fats] results in decreased expression of PPARG mRNA (PMID 30722647)
- [Dietary Sucrose co-treated with Dietary Fats] results in increased expression of PPARG mRNA (PMID 39084266)
- Quercetin inhibits the reaction [[Dietary Fats co-treated with Dietary Sucrose] results in increased expression of PPARG mRNA] (PMID 21462320)
- [Dietary Fats co-treated with Dietary Sucrose] results in increased expression of PPIA protein (PMID 39910959)
- [Dietary Fats co-treated with Dietary Sucrose] results in increased expression of PPP2CA protein (PMID 39910959)
- [Dietary Fats co-treated with Dietary Sucrose] results in increased expression of PRDX6 mRNA (PMID 28433925)
- [lard co-treated with Cholesterol, Dietary co-treated with Dietary Sucrose co-treated with Fructose co-treated with Glucose co-treated with Herbicides] results in decreased expression of PRLR mRNA (PMID 37567420)
- [lard co-treated with Cholesterol, Dietary co-treated with Dietary Sucrose co-treated with Fructose co-treated with Glucose co-treated with 2,4-Dichlorophenoxyacetic Acid] results in increased expression of PROK1 mRNA (PMID 37567420)
- [lard co-treated with Cholesterol, Dietary co-treated with Dietary Sucrose co-treated with Fructose co-treated with Glucose] results in decreased expression of PROK1 mRNA (PMID 37567420)
- [Dietary Fats co-treated with Dietary Sucrose] results in increased expression of PROX1 mRNA (PMID 28433925)
- [lard co-treated with Cholesterol, Dietary co-treated with Dietary Sucrose co-treated with Fructose co-treated with Glucose] results in increased expression of PRR11 mRNA (PMID 37567420)
- [lard co-treated with Cholesterol, Dietary co-treated with Dietary Sucrose co-treated with Fructose co-treated with Glucose] results in increased expression of PRR32 mRNA (PMID 37567420)
- [lard co-treated with Cholesterol, Dietary co-treated with Dietary Sucrose co-treated with Fructose co-treated with Glucose co-treated with 2,4-Dichlorophenoxyacetic Acid] results in increased expression of PRR33 mRNA (PMID 37567420)
- [Dietary Fats co-treated with Dietary Sucrose] results in decreased expression of PRRC2C protein (PMID 39910959)
- [lard co-treated with Cholesterol, Dietary co-treated with Dietary Sucrose co-treated with Fructose co-treated with Glucose] results in decreased expression of PRRG4 mRNA (PMID 37567420)
- [lard co-treated with Cholesterol, Dietary co-treated with Dietary Sucrose co-treated with Fructose co-treated with Glucose] results in decreased expression of PRRT3 mRNA (PMID 37567420)
- [lard co-treated with Cholesterol, Dietary co-treated with Dietary Sucrose co-treated with Fructose co-treated with Glucose] results in increased expression of PRSS30 mRNA (PMID 37567420)
- [lard co-treated with Cholesterol, Dietary co-treated with Dietary Sucrose co-treated with Fructose co-treated with Glucose co-treated with Herbicides] results in decreased expression of PRTN3 mRNA (PMID 37567420)
- [lard co-treated with Cholesterol, Dietary co-treated with Dietary Sucrose co-treated with Fructose co-treated with Glucose] results in increased expression of PSD2 mRNA (PMID 37567420)
- [lard co-treated with Cholesterol, Dietary co-treated with Dietary Sucrose co-treated with Fructose co-treated with Glucose co-treated with Glyphosate] results in increased expression of PSMB10 mRNA (PMID 37567420)
- [lard co-treated with Cholesterol, Dietary co-treated with Dietary Sucrose co-treated with Fructose co-treated with Glucose co-treated with Glyphosate] results in increased expression of PSMB8 mRNA (PMID 37567420)
- [Dietary Fats co-treated with Dietary Sucrose] results in decreased expression of PSMC6 protein (PMID 39910959)
- [lard co-treated with Cholesterol, Dietary co-treated with Dietary Sucrose co-treated with Fructose co-treated with Glucose co-treated with Herbicides] results in decreased expression of PSORS1C2 mRNA (PMID 37567420)
- [lard co-treated with Cholesterol, Dietary co-treated with Dietary Sucrose co-treated with Fructose co-treated with Glucose co-treated with Glyphosate] results in increased expression of PTAFR mRNA (PMID 37567420)
- [Dietary Fats co-treated with Dietary Sucrose] results in increased expression of PTBP1 protein (PMID 39910959)
- [Dietary Fats co-treated with Dietary Sucrose] results in decreased expression of PTGDS mRNA (PMID 28433925)
- [lard co-treated with Cholesterol, Dietary co-treated with Dietary Sucrose co-treated with Fructose co-treated with Glucose co-treated with Glyphosate] results in increased expression of PTPN7 mRNA (PMID 37567420)
- [lard co-treated with Cholesterol, Dietary co-treated with Dietary Sucrose co-treated with Fructose co-treated with Glucose co-treated with Herbicides] results in increased expression of PTPRH mRNA (PMID 37567420)
- [Dietary Fats co-treated with Dietary Sucrose] results in decreased expression of PZP protein (PMID 39910959)
- [lard co-treated with Cholesterol, Dietary co-treated with Dietary Sucrose co-treated with Fructose co-treated with Glucose co-treated with Herbicides] results in increased expression of PZP mRNA (PMID 37567420)
- [lard co-treated with Cholesterol, Dietary co-treated with Dietary Sucrose co-treated with Fructose co-treated with Glucose co-treated with 2,4-Dichlorophenoxyacetic Acid] results in decreased expression of R3HDML mRNA (PMID 37567420)
- [lard co-treated with Cholesterol, Dietary co-treated with Dietary Sucrose co-treated with Fructose co-treated with Glucose co-treated with Herbicides] results in increased expression of RAB42 mRNA (PMID 37567420)
- [Dietary Fats co-treated with Dietary Sucrose] results in decreased expression of RABEP2 protein (PMID 39910959)
- [Dietary Fats co-treated with Dietary Sucrose] results in increased expression of RACK1 protein (PMID 39910959)
- [lard co-treated with Cholesterol, Dietary co-treated with Dietary Sucrose co-treated with Fructose co-treated with Glucose co-treated with Glyphosate] results in increased expression of RAD51B mRNA (PMID 37567420)
- [lard co-treated with Cholesterol, Dietary co-treated with Dietary Sucrose co-treated with Fructose co-treated with Glucose] results in decreased expression of RANBP17 mRNA (PMID 37567420)
- [lard co-treated with Cholesterol, Dietary co-treated with Dietary Sucrose co-treated with Fructose co-treated with Glucose] results in increased expression of RARRES2 mRNA (PMID 37567420)
- [lard co-treated with Cholesterol, Dietary co-treated with Dietary Sucrose co-treated with Fructose co-treated with Glucose co-treated with 2,4-Dichlorophenoxyacetic Acid] results in decreased expression of RASL12 mRNA (PMID 37567420)
- [lard co-treated with Cholesterol, Dietary co-treated with Dietary Sucrose co-treated with Fructose co-treated with Glucose] results in increased expression of RASL12 mRNA (PMID 37567420)
- [lard co-treated with Cholesterol, Dietary co-treated with Dietary Sucrose co-treated with Fructose co-treated with Glucose co-treated with Herbicides] results in increased expression of RBM3OS mRNA (PMID 37567420)
- [Dietary Fats co-treated with Dietary Sucrose] results in increased expression of RBM42 protein (PMID 39910959)
- [lard co-treated with Cholesterol, Dietary co-treated with Dietary Sucrose co-treated with Fructose co-treated with Glucose co-treated with 2,4-Dichlorophenoxyacetic Acid] results in increased expression of RBPJL mRNA (PMID 37567420)
- [Dietary Fats co-treated with Dietary Sucrose] results in decreased expression of RCN1 protein (PMID 39910959)
- [lard co-treated with Cholesterol, Dietary co-treated with Dietary Sucrose co-treated with Fructose co-treated with Glucose co-treated with 2,4-Dichlorophenoxyacetic Acid] results in decreased expression of RD3 mRNA (PMID 37567420)
- [lard co-treated with Cholesterol, Dietary co-treated with Dietary Sucrose co-treated with Fructose co-treated with Glucose co-treated with 2,4-Dichlorophenoxyacetic Acid] results in increased expression of RECQL4 mRNA (PMID 37567420)
- [lard co-treated with Cholesterol, Dietary co-treated with Dietary Sucrose co-treated with Fructose co-treated with Glucose co-treated with Herbicides] results in increased expression of RETN mRNA (PMID 37567420)
- [lard co-treated with Cholesterol, Dietary co-treated with Dietary Sucrose co-treated with Fructose co-treated with Glucose co-treated with Herbicides] results in decreased expression of RHD mRNA (PMID 37567420)
- [lard co-treated with Cholesterol, Dietary co-treated with Dietary Sucrose co-treated with Fructose co-treated with Glucose] results in decreased expression of RHOX6 mRNA (PMID 37567420)
- [lard co-treated with Cholesterol, Dietary co-treated with Dietary Sucrose co-treated with Fructose co-treated with Glucose co-treated with Glyphosate] results in increased expression of RIBC2 mRNA (PMID 37567420)
- [lard co-treated with Cholesterol, Dietary co-treated with Dietary Sucrose co-treated with Fructose co-treated with Glucose co-treated with 2,4-Dichlorophenoxyacetic Acid] results in increased expression of RMI2 mRNA (PMID 37567420)
- [lard co-treated with Cholesterol, Dietary co-treated with Dietary Sucrose co-treated with Fructose co-treated with Glucose] results in decreased expression of RNF180 mRNA (PMID 37567420)
- [lard co-treated with Cholesterol, Dietary co-treated with Dietary Sucrose co-treated with Fructose co-treated with Glucose] results in decreased expression of RNF24 mRNA (PMID 37567420)
- [Dietary Fats co-treated with Dietary Sucrose] results in increased expression of RORC mRNA (PMID 28433925)
- [lard co-treated with Cholesterol, Dietary co-treated with Dietary Sucrose co-treated with Fructose co-treated with Glucose co-treated with Herbicides] results in decreased expression of RPL15-PS6 mRNA (PMID 37567420)
